dodecanoate + reduced [NADPH--hemoprotein reductase] + O2 = 5-hydroxydodecanoate + oxidized [NADPH--hemoprotein reductase] + H2O + H(+)
Rhea reaction RHEA:76723

Left side:
- dodecanoate: CHEBI:18262; formula C12H23O2, charge -1; SMILES CCCCCCCCCCCC(=O)[O-]
- reduced [NADPH--hemoprotein reductase]: GENERIC:11964; reactive part FMNH2 (CHEBI:57618)
- O2 [dioxygen]: CHEBI:15379; formula O2, charge 0; SMILES O=O
Right side:
- 5-hydroxydodecanoate [5-hydroxylaurate]: CHEBI:195418; formula C12H23O3, charge -1; SMILES CCCCCCCC(O)CCCC(=O)[O-]
- oxidized [NADPH--hemoprotein reductase]: GENERIC:11965; reactive part FMN (CHEBI:58210)
- H2O [water]: CHEBI:15377; formula H2O, charge 0; SMILES O
- H(+) [hydron]: CHEBI:15378; formula H, charge 1; SMILES [H+]
Reaction SMILES (left to right): CCCCCCCCCCCC(=O)[O-].CC1=C(C)C=C2C(=C1)NC1=C(NC(=O)NC1=O)N2C[C@H](O)[C@H](O)[C@H](O)COP(=O)([O-])[O-].O=O>>CCCCCCCC(O)CCCC(=O)[O-].CC1=C(C)C=C2C(=C1)/N=C1/C(=O)[N-]C(=O)N=C1N2C[C@H](O)[C@H](O)[C@H](O)COP(=O)([O-])[O-].[H]O[H].[H+]
Status: approved, chemically balanced.

Enzymes curated in Swiss-Prot (7 proteins, 7 organisms):
- Aspergillus kawachii (strain NBRC 4308) (White koji mold) (Aspergillus awamori var. kawachi): CYP505E5, Self-sufficient cytochrome P450 monooxygenase CYP505E5 (G7XMT1; physiological direction left-to-right; experimental; PMID:36607403)
- Aspergillus niger: CYP505E5, Self-sufficient cytochrome P450 monooxygenase CYP505E5 (A0A100IM63; physiological direction left-to-right; experimental; PMID:36607403)
- Aspergillus niger (strain ATCC MYA-4892 / CBS 513.88 / FGSC A1513): CYP505E1, Self-sufficient cytochrome P450 monooxygenase CYP505E1 (A2QLV1; physiological direction left-to-right; experimental; PMID:36607403)
- Aspergillus terreus (strain NIH 2624 / FGSC A1156): CYP505E3, Self-sufficient cytochrome P450 monooxygenase CYP505E3 (Q0D1W9; physiological direction left-to-right; experimental; PMID:32147902, PMID:36607403)
- Penicillium camemberti (strain FM 013): CYP505E4, Self-sufficient cytochrome P450 monooxygenase CYP505E4 (A0A0G4P2K0; physiological direction left-to-right; experimental; PMID:36607403)
- Penicillium expansum (Blue mold rot fungus): CYP505E4, Self-sufficient cytochrome P450 monooxygenase CYP505E4 (A0A0A2J1Z6; physiological direction left-to-right; experimental; PMID:36607403)
- Penicillium freii: CYP505E4, Self-sufficient cytochrome P450 monooxygenase CYP505E4 (A0A101MN42; physiological direction left-to-right; experimental; PMID:36607403)

Literature: PMID:32147902, PMID:36607403
